Gibberellin biosynthesis in Stevia rebaudiana (Stevia) (Eupatorium rebaudianum)

Class: Plant hormone biosynthesis

Member: Ent-kaurene synthase 1, chloroplastic, gene KS1-1, UniProt Q9XEH9, EC 4.2.3.19
  ent-copalyl diphosphate => ent-kaur-16-ene + diphosphate [RHEA:22220] PMID:10504563
  Cofactors: Mg(2+)
  Location: Plastid, chloroplast
  Function: Involved in the biosynthesis of ent-kaurene diterpenoids natural products such as oridonin, miltiradiene, eriocalyxin B and nezukol, known to exhibit antitumor, anti-inflammatory and antibacterial activities, and in the production of gibberellins phytohormones (PubMed:10504563). Catalyzes the conversion of ent-copalyl diphosphate (ent-CPP) to ent-kaurene (PubMed:10504563).
  Evidence for the pathway: curator inference
Member: Ent-kaurene synthase 2, chloroplastic, gene KS22-1, UniProt Q9XEI0, EC 4.2.3.19
  ent-copalyl diphosphate => ent-kaur-16-ene + diphosphate [RHEA:22220] PMID:10504563
  Cofactors: Mg(2+)
  Location: Plastid, chloroplast
  Function: Involved in the biosynthesis of ent-kaurene diterpenoids natural products such as oridonin, miltiradiene, eriocalyxin B and nezukol, known to exhibit antitumor, anti-inflammatory and antibacterial activities, and in the production of gibberellins phytohormones (PubMed:10504563). Catalyzes the conversion of ent-copalyl diphosphate (ent-CPP) to ent-kaurene (PubMed:10504563).
  Evidence for the pathway: curator inference
